Relations of Homo sapiens PSMB8 in Comparative Toxicogenomics Database, through Pathway Commons
Gene-to-gene relations here were derived automatically, often by joining two papers through a shared chemical. They need not mean that one gene acts on the other.

PSMB8 has its expression controlled by HLA-B [PMID 36423715]; IFNG; NOG [PMID 27188386]; TGFB1 [PMID 30165855].
PSMB8 is affected by 17beta-estradiol [PMID 15289156, 19619570, 30165855]; 2,2,2-trichloroethanol [PMID 36423715]; 2,3,7,8-tetrachlorodibenzodioxine [PMID 16054898, 19619570, 19933214, 20106945, 21215274]; Arsenic Trioxide [PMID 15725085, 15894607, 19364129, 27829220]; CGP 52608 [PMID 28238834]; Delta(9)-tetrahydrocannabinol [PMID 27769052]; Lactic Acid [PMID 30851411]; Resveratrol [PMID 23557933]; all-trans-retinoic acid [PMID 15894607, 17218384, 23830798, 33167477]; aristolochic acid A [PMID 33212167]; benzo[a]pyrene [PMID 27901495]; birabresib [PMID 35486664]; bisphenol A [PMID 31601247]; cannabidiol [PMID 27769052]; cisplatin [PMID 27392435]; copper(II) sulfate [PMID 19549813]; crocidolite asbestos [PMID 29523930]; cyclosporin A [PMID 25562108]; dorsomorphin [PMID 27188386]; entinostat [PMID 27188386]; fulvestrant [PMID 31601247]; ivermectin [PMID 32959892]; ketoconazole [PMID 36621641]; mercury dibromide [PMID 26272509, 27188386]; methotrexate [PMID 21678067].
PSMB8 is affected by methylarsonous acid [PMID 24625837]; nickel atom [PMID 24768652, 25583101]; nickel sulfate [PMID 22714537]; p-chloromercuribenzoic acid [PMID 26272509, 27188386]; paracetamol [PMID 21420995, 22230336, 33387578]; phenylmercury acetate [PMID 26272509, 27188386]; potassium chromate [PMID 22714537]; pyrrolidine dithiocarbamate [PMID 36423715]; sibutramine [PMID 27838152]; sodium arsenate [PMID 12727804]; sodium arsenite [PMID 12727804]; sulforaphane [PMID 31838189]; triclosan [PMID 30510588]; valproic acid [PMID 21318169, 25979313, 28001369, 29154799].
PSMB8 is in a complex with RORA.